Chlorpyrifos
Dugesia japonica, Comparative Toxicogenomics Database, MeSH D004390

Effects on cell and tissue processes:
- Chlorpyrifos results in decreased cholinesterase activity, in Body Regions (PMID 36173421)
